Biotransformation rule bt0062: Aldoxime -> Nitrile (EAWAG-BBD)

Aerobic Likelihood: Likely
EAWAG-BBD Reaction(s):
- Z-Phenylacetaldoxime (ON=CCc1ccccc1) => Phenylacetonitrile (N#CCc1ccccc1) + H2O; catalysed by phenylacetaldoxime dehydratase (EC 4.99.1.7); reference: Kato Y, Nakamura K, Sakiyama H, Mayhew SG, Asano Y. Biochemistry (2000) 39(4): 800-9.
Enzymes whose known reactions match this rule in silico (enviLink): 4-hydroxyphenylacetaldehyde oxime monooxygenase (EC 1.14.14.37); (E)-2-methylbutanal oxime monooxygenase (EC 1.14.14.41); indoleacetaldoxime dehydratase (EC 4.99.1.6); phenylacetaldoxime dehydratase (EC 4.99.1.7).